SNORA74B (Homo sapiens): relations recorded in Comparative Toxicogenomics Database

SNORA74B is affected by benzo[a]pyrene [PMID 27901495]; butanal [PMID 26079696]; doxorubicin [PMID 29803840].